Ortholog: Poxviridae protein J1
KEGG ortholog K25981
Symbol: J1R

Functional classification
  KEGG Orthology (KO) > Brite Hierarchies > Viral protein families > Viral proteins
  Viral proteins > dsDNA viruses > Poxviridae

References
  Chiu WL and Chang W. Vaccinia virus J1R protein: a viral membrane protein that is essential for virion morphogenesis. J Virol 76:9575-87 (2002) PMID:12208937
